Organism: Pseudomonas aeruginosa PAO1
Location: Cytoplasmic Membrane
General function: single-species biofilm formation, extracellular polysaccharide biosynthetic process
Specific function: protein binding

## Gene Ontology
Function: protein binding
Process: single-species biofilm formation; extracellular polysaccharide biosynthetic process

Protein: PelE PelE (pelE, PA3060)